CDKN1B protein (gene CDKN1B, UniProt A6QLS3, BMDBP02616)

Organism: Bos taurus
Type: enzyme
General function: Involved in cyclin-dependent protein kinase inhibitor a

Associated metabolites
Potassium